ROOH (cpd14475) in ModelSEED biochemistry

formula HO2R, charge 0, mass 34.0; SMILES *OO

Synonyms: a hydroperoxide

KEGG C15498

Consumed in:
- 2 RSH + ROOH <=> H2O + ROH + R-S-S-R (rxn07199, EC 1.11.1.15)
- 2 RSH + ROOH <=> H2O + Alcohol + R-S-S-R (rxn12013, EC 1.11.1.15)
- 2 H+ + ROOH + Tryparedoxin <=> H2O + ROH + Tryparedoxin disulfide (rxn12050, EC 1.11.1.-, 1.11.1.15)
- TSH + ROOH <=> H2O + TSST + ROH (rxn12052, EC 1.11.1.15)
- ROOH + 2 Thiol-containing reductant <=> H2O + Alcohol + R-S-S-R (rxn39796)